MNXR194064: reaction in the MetaNetX namespace

Reaction: 2-oxoglutarate (MNXM1368744) + gibberellin A14 aldehyde (MNXM5767) + O2 (MNXM735438) = CO2 (MNXM13) + H(+) (MNXM1) + succinate (MNXM25) + gibberellin A14 (MNXM3604)
Mass and charge balanced.
Compounds:
- 2-oxoglutarate (MNXM1368744; chebi:16810), C5H4O5, charge -2, SMILES O=C([O-])CCC(=O)C(=O)[O-]
- gibberellin A14 aldehyde (MNXM5767; chebi:143960), C20H27O4, charge -1, SMILES C=C1C[C@]23C[C@H]1CC[C@H]2[C@]1(C)CC[C@H](O)[C@@](C)(C(=O)[O-])[C@H]1[C@@H]3C=O
- O2 (MNXM735438; chebi:15379), O2, charge 0, SMILES O=O
- CO2 (MNXM13; chebi:16526), CO2, charge 0, SMILES O=C=O
- H(+) (MNXM1; mnx:PROTON), H, charge 1, SMILES [H+]
- succinate (MNXM25; chebi:30031), C4H4O4, charge -2, SMILES O=C([O-])CCC(=O)[O-]
- gibberellin A14 (MNXM3604; chebi:143961), C20H26O5, charge -2, SMILES C=C1C[C@]23C[C@H]1CC[C@H]2[C@]1(C)CC[C@H](O)[C@@](C)(C(=O)[O-])[C@H]1[C@@H]3C(=O)[O-]

The same reaction in each source database:
- Rhea 60816: gibberellin A14 aldehyde + 2-oxoglutarate + O2 = gibberellin A14 + succinate + CO2 + H(+)
